Organism: Bacillus anthracis (strain CDC 684 / NRRL 3495)

Sub-pathway: 1,4-dihydroxy-2-naphthoate from chorismate
Step 5 of 7: 2-succinylbenzoate--CoA ligase, gene menE (BAMEG_5142), UniProt C3LB87, EC 6.2.1.26
  2-succinylbenzoate + ATP + CoA = 2-succinylbenzoyl-CoA + AMP + diphosphate [RHEA:17009]
  Function: Converts 2-succinylbenzoate (OSB) to 2-succinylbenzoyl-CoA (OSB-CoA).
  Evidence for the pathway: by sequence model

Pathway: 1,4-dihydroxy-2-naphthoate biosynthesis (quinol/quinone metabolism) in Bacillus anthracis (strain CDC 684 / NRRL 3495).
